Pathway figure: Related mechanism pathways of remifentanil-induced hyperalgesia
Paper: Mechanisms of Remifentanil-Induced Postoperative Hyperalgesia: A Comprehensive Review. Kexin Zhu, et al. Drug Des Devel Ther. 2025;19(NA). PMC12400444, F2
Automatic matches of the figure's words to Homo sapiens gene names (unchecked): TRPV1, ASIC3, TRPA1, NLRP3, PAK4, S1PR1

Caption: Diagram of the related mechanism pathways of remifentanil-induced hyperalgesia. Remifentanil administration may trigger central sensitization by activating N-methyl-D-aspartate (NMDA) receptors and disrupting descending inhibitory pathways, leading to enhanced excitatory synaptic transmission in the spinal dorsal horn. Additionally, remifentanil activates glial cells (microglia and astrocytes), which release pro-inflammatory cytokines such as interleukin-1β (IL-1β) and tumor necrosis factor-α (TNF-α), contributing to neuroinflammation. Brain-derived neurotrophic factor (BDNF) and serotonin (5-HT) pathways also participate in modulating pain signaling. In the periphery, changes in ion channel expression and purinergic signaling contribute to peripheral sensitization. Emerging evidence highlights the involvement of the PAK4–NLRP3 signaling axis and oxidative stress as novel mechanisms in RIH pathogenesis. Together, these factors exacerbate pain perception and contribute to postoperative hyperalgesia. Symbols and abbreviations used in the figure: “↑” Black upward arrow: Upregulation or activation of molecular expression or signaling; “↓” Black downward arrow: Downregulation or suppression of signaling pathways or neurotransmitter activity; “+” inside a circle: Activation or promotion of the downstream target or signaling pathway; “–” inside a circle: Inhibition or suppression of the downstream target or signaling pathway
